# RegA regulon

Organism: Citrobacter rodentium ICC168
Source: CollecTF

Activated targets (3):
- ROD_41291: site AAAAAGATATAAAAGTAA at NC_013716.1:4356668-4356685, Beta-gal reporter assay, Consensus search, Site directed mutagenesis, PMID 21278290
- ROD_41301: site TTCAGGATATAAGAATAA at NC_013716.1:4356785-4356802, Beta-gal reporter assay, Consensus search, Site directed mutagenesis, PMID 21278290
- ROD_41311: site TGAGCGATATAATTTTAT at NC_013716.1:4360825-4360842, Beta-gal reporter assay, Consensus search, DNAse footprinting, EMSA, Site directed mutagenesis, PMID 21278290

Regulator gene: D2TIS0
